Caption: KEGG enrichment network of differential metabolites. In the figure, the light yellow nodes represent pathways, and the small nodes connected to them are the specific metabolites annotated to these pathways. The size of the nodes indicates the number of differential metabolites annotated to the pathway, and the color depth represents the log2 value of the fold change. (A): MP vs. CK; (B): MN vs. CK; (C): MP–N vs. CK
Paper: Metabolic Characteristics of PGPR-Induced Growth Promotion in Alfalfa (Medicago sativa L.). Rina Dao, et al. Metabolites. 2025 Oct;15(10). PMC12566109, F7
Pathway figure: KEGG enrichment network of differential metabolites
